# CSNK2B (casein kinase 2 beta)

Organism: Homo sapiens
Source: PhosphoSitePlus kinase-substrate dataset
Notation: residue and position, then seven residues on each side, with modifiable residues in lower case

Substrates (10):
- ATF4 (activating transcription factor 4): S215 IKEEDTPsDNDsGIC (in vitro)
- CCDC106 (coiled-coil domain containing 106): S147 SGASEEGsASERRRQ in CCDC106 (in vivo and in vitro); S130 GGAGGEAsDPESAAS in CCDC106 (in vivo and in vitro)
- DLG3 (discs large MAGUK scaffold protein 3): S295 QGVTSNtsDSESSSK (in vivo)
- FADD (Fas associated via death domain): S200 MsPMsWNsDAsTSEA (in vivo and in vitro)
- MYH9 (myosin heavy chain 9): S1916 AMNREVssLkNkLRr in Myosin_tail_1 (in vivo)
- RAD17 (RAD17 checkpoint clamp loader component): S678 IIIEDyEsDGt____ (in vitro)
- SEC63 (SEC63 protein translocation regulator): S748 DsEGFEDsFEEEEEE (in vivo and in vitro); S574 EEVsDKGsDsEEEET (in vivo and in vitro); S576 VsDKGsDsEEEETNR (in vivo and in vitro)
- SNAI1 (snail family transcriptional repressor 1): S92 VAELTsLsDEDsGkG (in vivo and in vitro)
- SORT1 (sortilin 1): S825 KsGyHDDsDEDLLE_ (in vivo)
- TP53 (tumor protein p53): S392 FktEGPDsD______ (in vivo and in vitro)
